# References for The Drug/Metabolite Transporter (DMT) Superfamily (TC 2.A.7) (part 2 of 2)

Lloris-Garcerá, P., J.S. Slusky, S. Seppälä, M. Prieß, L.V. Schäfer, and G. von Heijne. (2013). In vivo trp scanning of the small multidrug resistance protein EmrE confirms 3D structure models'. J. Mol. Biol. 425: 4642-4651.
Loddenkötter, B., B. Kammerer, K. Fischer, and U.I. Flügge. (1993). Expression of the functional mature chloroplast triose phosphate translocator in yeast internal membranes and purification of the histidine-tagged protein by a single metal-affinity chromatography step. Proc. Natl. Acad. Sci. USA 90: 2155-2159.
Lolkema, J.S., A. Dobrowolski, and D.J. Slotboom. (2008). Evolution of antiparallel two-domain membrane proteins: tracing multiple gene duplication events in the DUF606 family. J. Mol. Biol. 378: 596-606.
Lu, L., S. Varshney, Y. Yuan, H.X. Wei, A. Tanwar, S. Sundaram, M. Nauman, R.S. Haltiwanger, and P. Stanley. (2023). In vivo evidence for GDP-fucose transport in the absence of transporter SLC35C1 and putative transporter SLC35C2. J. Biol. Chem. 299: 105406.
Lu, L., X. Hou, S. Shi, C. Körner, and P. Stanley. (2010). Slc35c2 promotes Notch1 fucosylation and is required for optimal Notch signaling in mammalian cells. J. Biol. Chem. 285: 36245-36254.
Lu, S., X. Sun, H. Tang, J. Yu, B. Wang, R. Xiao, J. Qu, F. Sun, Z. Deng, C. Li, P. Yang, Z. Yang, and B. Rao. (2024). Colorectal cancer with low SLC35A3 is associated with immune infiltrates and poor prognosis. Sci Rep 14: 329.
Lucero, R.M., K. Demirer, T.J. Yeh, and R.B. Stockbridge. (2023). Transport of metformin metabolites by guanidinium exporters of the Small Multidrug Resistance family. bioRxiv.
Luck, K., D.K. Kim, L. Lambourne, K. Spirohn, B.E. Begg, W. Bian, R. Brignall, T. Cafarelli, F.J. Campos-Laborie, B. Charloteaux, D. Choi, A.G. Coté, M. Daley, S. Deimling, A. Desbuleux, A. Dricot, M. Gebbia, M.F. Hardy, N. Kishore, J.J. Knapp, I.A. Kovács, I. Lemmens, M.W. Mee, J.C. Mellor, C. Pollis, C. Pons, A.D. Richardson, S. Schlabach, B. Teeking, A. Yadav, M. Babor, D. Balcha, O. Basha, C. Bowman-Colin, S.F. Chin, S.G. Choi, C. Colabella, G. Coppin, C. D''Amata, D. De Ridder, S. De Rouck, M. Duran-Frigola, H. Ennajdaoui, F. Goebels, L. Goehring, A. Gopal, G. Haddad, E. Hatchi, M. Helmy, Y. Jacob, Y. Kassa, S. Landini, R. Li, N. van Lieshout, A. MacWilliams, D. Markey, J.N. Paulson, S. Rangarajan, J. Rasla, A. Rayhan, T. Rolland, A. San-Miguel, Y. Shen, D. Sheykhkarimli, G.M. Sheynkman, E. Simonovsky, M. Taşan, A. Tejeda, V. Tropepe, J.C. Twizere, Y. Wang, R.J. Weatheritt, J. Weile, Y. Xia, X. Yang, E. Yeger-Lotem, Q. Zhong, P. Aloy, G.D. Bader, J. De Las Rivas, S. Gaudet, T. Hao, J. Rak, J. Tavernier, D.E. Hill, M. Vidal, F.P. Roth, and M.A. Calderwood. (2020). A reference map of the human binary protein interactome. Nature 580: 402-408.
Lüders, F., H. Segawa, D. Stein, E.M. Selva, N. Perrimon, S.J. Turco, and U. Häcker. (2003). slalom encodes an adenosine 3'-phosphate 5'-phosphosulfate transporter essential for development in Drosophila. EMBO J. 22: 3635-3644.
Luhn, K., M.K. Wild, M. Eckhardt, R. Gerardy-Schahn, and D. Vestweber. (2001). The gene defective in leukocyte adhesion deficiency II encodes a putative GDP-fucose transporter. Nat. Genet. 28: 69-72.
Lytvynenko, I., S. Brill, C. Oswald, and K.M. Pos. (2016). Molecular basis of polyspecificity of the Small Multidrug Resistance Efflux Pump AbeS from Acinetobacter baumannii. J. Mol. Biol. 428: 644-657.
Ma, D., D.G. Russell, S.M. Beverley, and S.J. Turco. (1997). Golgi GDP-mannose uptake requires Leishmania LPG2: A member of a eukaryotic family of putative nucleotide-sugar transporters. J. Biol Chem. 272: 3799-3805.
Maeda, F., A. Kato, K. Takeshima, M. Shibazaki, R. Sato, T. Shibata, K. Miyake, H. Kozuka-Hata, M. Oyama, E. Shimizu, S. Imoto, S. Miyano, S. Adachi, T. Natsume, K. Takeuchi, Y. Maruzuru, N. Koyanagi, A. Jun, and K. Yasushi. (2022). Role of the Orphan Transporter SLC35E1 in the Nuclear Egress of Herpes Simplex Virus 1. J. Virol. 96: e0030622.
Maouche, R., H.L. Burgos, L. My, J.P. Viala, R.L. Gourse, and E. Bouveret. (2016). Coexpression of Escherichia coli obgE, Encoding the Evolutionarily Conserved Obg GTPase, with Ribosomal Proteins L21 and L27. J. Bacteriol. 198: 1857-1867.
Marchocki, Z., A. Tone, C. Virtanen, R. de Borja, B. Clarke, T. Brown, and T. May. (2022). Impact of neoadjuvant chemotherapy on somatic mutation status in high-grade serous ovarian carcinoma. J Ovarian Res 15: 50.
Marín-Quílez, A., L. Díaz-Ajenjo, C.A. Di Buduo, A. Zamora-Cánovas, M.L. Lozano, R. Benito, J.R. González-Porras, A. Balduini, J. Rivera, and J.M. Bastida. (2023). Inherited Thrombocytopenia Caused by Variants in Crucial Genes for Glycosylation. Int J Mol Sci 24:.
Martin, R.E., R.V. Marchetti, A.I. Cowan, S.M. Howitt, S. Bröer, and K. Kirk. (2009). Chloroquine transport via the malaria parasite's chloroquine resistance transporter. Science 325: 1680-1682.
Masaoka, Y., Y. Ueno, Y. Morita, T. Kuroda, T. Mizushima, and T. Tsuchiya. (2000). A two-component multidrug efflux pump, EbrAB, in Bacillus subtilis. J. Bacteriol. 182: 2307-2310.
Maszczak-Seneczko, D., M. Wiktor, E. Skurska, W. Wiertelak, and M. Olczak. (2022). Delivery of Nucleotide Sugars to the Mammalian Golgi: A Very Well (un)Explained Story. Int J Mol Sci 23:.
Maughan, S.C., M. Pasternak, N. Cairns, G. Kiddle, T. Brach, R. Jarvis, F. Haas, J. Nieuwland, B. Lim, C. Müller, E. Salcedo-Sora, C. Kruse, M. Orsel, R. Hell, A.J. Miller, P. Bray, C.H. Foyer, J.A. Murray, A.J. Meyer, and C.S. Cobbett. (2010). Plant homologs of the Plasmodium falciparum chloroquine-resistance transporter, PfCRT, are required for glutathione homeostasis and stress responses. Proc. Natl. Acad. Sci. USA 107: 2331-2336.
Mégret-Cavalier, M., A. Pozza, Q. Cece, F. Bonneté, I. Broutin, and G. Phan. (2024). Starting with an Integral Membrane Protein Project for Structural Biology: Production, Purification, Detergent Quantification, and Buffer Optimization-Case Study of the Exporter CntI from Pseudomonas aeruginosa. Methods Mol Biol 2715: 415-430.
Meier, A., H. Erler, and E. Beitz. (2018). Targeting Channels and Transporters in Protozoan Parasite Infections. Front Chem 6: 88.
Mermans, D., F. Nicolaus, K. Fleisch, and G. von Heijne. (2022). Cotranslational folding and assembly of the dimeric inner membrane protein EmrE. Proc. Natl. Acad. Sci. USA 119: e2205810119.
Mimura, Y., T. Yasujima, K. Inoue, S. Akino, C. Namba, H. Kusuhara, Y. Sekiguchi, K. Ohta, T. Yamashiro, and H. Yuasa. (2024). SLC35G1 is a highly chloride-sensitive transporter responsible for the basolateral membrane transport in intestinal citrate absorption. Elife 13:.
Mo, X.B., Y.H. Sun, Y.H. Zhang, and S.F. Lei. (2020). Integrative analysis highlighted susceptibility genes for rheumatoid arthritis. Int Immunopharmacol 86: 106716.
Mohamed, M., A. Ashikov, M. Guillard, J.H. Robben, S. Schmidt, B. van den Heuvel, A.P. de Brouwer, R. Gerardy-Schahn, P.M. Deen, R.A. Wevers, D.J. Lefeber, and E. Morava. (2013). Intellectual disability and bleeding diathesis due to deficient CMP-sialic acid transport. Neurology 81: 681-687.
Mojzita, D., and S. Hohmann. (2006). Pdc2 coordinates expression of the THI regulon in the yeast Saccharomyces cerevisiae. Mol. Genet. Genomics. 276: 147-161.
Mordoch, S.S., D. Granot, M. Lebendiker, and S. Schuldiner. (1999). Scanning cysteine accessibility of EmrE, an H+-coupled multidrug transporter from Escherichia coli, reveals a hydrophobic pathway for solutes. J. Biol. Chem. 274: 19480-19486.
Moskovskich, A., U. Goldmann, F. Kartnig, S. Lindinger, J. Konecka, G. Fiume, E. Girardi, and G. Superti-Furga. (2019). The transporters SLC35A1 and SLC30A1 play opposite roles in cell survival upon VSV virus infection. Sci Rep 9: 10471.
Müller, B., A. Fastner, J. Karmann, V. Mansch, T. Hoffmann, W. Schwab, M. Suter-Grotemeyer, D. Rentsch, E. Truernit, F. Ladwig, A. Bleckmann, T. Dresselhaus, and U.Z. Hammes. (2015). Amino Acid Export in Developing Arabidopsis Seeds Depends on UmamiT Facilitators. Curr. Biol. 25: 3126-3131.
Mullineaux, C.W., V. Mariscal, A. Nenninger, H. Khanum, A. Herrero, E. Flores, and D.G. Adams. (2008). Mechanism of intercellular molecular exchange in heterocyst-forming cyanobacteria. EMBO. J. 27: 1299-1308.
Muraoka, M., M. Kawakita, and N. Ishida. (2001). Molecular characterization of human UDP-glucuronic acid/UDP-N-acetylgalactosamine transporter, a novel nucleotide sugar transporter with dual substrate specificity. FEBS Lett. 495: 87-93.
Nasie I., Steiner-Mordoch S., Gold A. and Schuldiner S. (2010). Topologically random insertion of EmrE supports a pathway for evolution of inverted repeats in ion-coupled transporters. J Biol Chem. 285(20):15234-44.
Nessler, S., O. Friedrich, N. Bakouh, R.H. Fink, C.P. Sanchez, G. Planelles, and M. Lanzer. (2004). Evidence for activation of endogenous transporters in Xenopus laevis oocytes expressing the Plasmodium falciparum chloroquine resistance transporter, PfCRT. J. Biol. Chem. 279: 39438-39446.
Nicolet, Y. and C.L. Drennan. (2004). AdoMet radical proteins--from structure to evolution--alignment of divergent protein sequences reveals strong secondary structure element conservation. Nucleic Acids Res 32: 4015-4025.
Nies, D.H. (2003). Efflux-mediated heavy metal resistance in prokaryotes. FEMS Microbiol. Rev. 27: 313-339.
Ninio, S. and S. Schuldiner. (2003). Characterization of an archaeal multidrug transporter with a unique amino acid composition. J. Biol. Chem. 278: 12000-12005.
Nishikawa, A., J.B. Poster, Y. Jigami, and N. Dean. (2002). Molecular and phenotypic analysis of CaVRG4, encoding an essential Golgi apparatus GDP-mannose transporter. J. Bacteriol. 184: 29-42.
Nishimura, M., S. Suzuki, T. Satoh, and S. Naito. (2009). Tissue-specific mRNA expression profiles of human solute carrier 35 transporters. Drug Metab Pharmacokinet 24: 91-99.
Nishino, K. and A. Yamaguchi. (2001). Analysis of a complete library of putative drug transporter genes in Escherichia coli. J. Bacteriol. 183: 5803-5812.
Norambuena, L., L. Marchant, P. Berninsone, C.B. Hirschberg, H. Silva, and A. Orellana. (2002). Transport of UDP-galactose in plants. Identification and functional characterization of AtUTr1, an Arabidopsis thaliana UDP-galactos/UDP-glucose transporter. J. Biol. Chem. 277: 32923-32929.
Ondo, K., H. Arakawa, M. Nakano, T. Fukami, and M. Nakajima. (2020). SLC35B1 significantly contributes to the uptake of UDPGA into the endoplasmic reticulum for glucuronidation catalyzed by UDP-glucuronosyltransferases. Biochem Pharmacol 175: 113916.
Ong, Y.S., A. Lakatos, J. Becker-Baldus, K.M. Pos, and C. Glaubitz. (2013). Detecting substrates bound to the secondary multidrug efflux pump EmrE by DNP-enhanced solid-state NMR. J. Am. Chem. Soc. 135: 15754-15762.
Paguio, M.F., M. Cabrera, and P.D. Roepe. (2009). Chloroquine transport in Plasmodium falciparum. 2. Analysis of PfCRT-mediated drug transport using proteoliposomes and a fluorescent chloroquine probe. Biochemistry 48: 9482-9491.
Pan, Q., B. Cui, F. Deng, J. Quan, G.J. Loake, and W. Shan. (2016). RTP1 encodes a novel endoplasmic reticulum (ER)-localized protein in Arabidopsis and negatively regulates resistance against biotrophic pathogens. New Phytol 209: 1641-1654.
Park, J., B. Tefsen, M.J. Heemskerk, E.L. Lagendijk, C.A. van den Hondel, I. van Die, and A.F. Ram. (2015). Identification and functional analysis of two Golgi-localized UDP-galactofuranose transporters with overlapping functions in Aspergillus niger. BMC Microbiol 15: 253.
Paulsen, I.T., R.A. Skurray, R. Tam, M.H. Saier, Jr., R.J. Turner, J.H. Weiner, E.B. Goldberg, and L.L. Grinius. (1996). The SMR family: a novel family of multidrug efflux proteins involved with the efflux of lipophilic drugs. Mol. Microbiol. 19: 1167-1175.
Pimpat, Y., N. Saralamba, U. Boonyuen, S. Pukrittayakamee, F. Nosten, F. Smithuis, N.P.J. Day, A.M. Dondorp, and M. Imwong. (2020). Genetic analysis of the orthologous crt and mdr1 genes in Plasmodium malariae from Thailand and Myanmar. Malar J 19: 315.
Poulsen, B.E. and C.M. Deber. (2012). Drug efflux by a small multidrug resistance protein is inhibited by a transmembrane peptide. Antimicrob. Agents Chemother. 56: 3911-3916.
Poulsen, B.E., A. Rath, and C.M. Deber. (2009). The assembly motif of a bacterial small multidrug resistance protein. J. Biol. Chem. 284: 9870-9875.
Prentice, L.M., X. d''Anglemont de Tassigny, S. McKinney, T. Ruiz de Algara, D. Yap, G. Turashvili, S. Poon, M. Sutcliffe, P. Allard, A. Burleigh, J. Fee, D.G. Huntsman, W.H. Colledge, and S.A. Aparicio. (2011). The testosterone-dependent and independent transcriptional networks in the hypothalamus of Gpr54 and Kiss1 knockout male mice are not fully equivalent. BMC Genomics 12: 209.
Qazi, S.J.S. and R.J. Turner. (2018). Influence of quaternary cation compound on the size of thesmall multidrug resistance protein, EmrE. Biochem Biophys Rep 13: 129-140.
Qi, W., X.X. Li, Y.H. Guo, Y.Z. Bao, N. Wang, X.G. Luo, C.D. Yu, and T.C. Zhang. (2020). Integrated metabonomic-proteomic analysis reveals the effect of glucose stress on metabolic adaptation of Lactococcus lactis ssp. lactis CICC23200. J Dairy Sci. [Epub: Ahead of Print]
Radi, M.S., J.E. SalcedoSora, S.H. Kim, S. Sudarsan, A.V. Sastry, D.B. Kell, M.J. Herrgård, and A.M. Feist. (2022). Membrane transporter identification and modulation via adaptive laboratory evolution. Metab Eng 72: 376-390.
Ramirez-Cordero, B. and N.J. Traaseth. (2025). Quantification of Membrane Protein Conformational Free Energy from Mutations and a Single Atom. J. Am. Chem. Soc. 147: 34316-34326.
Rautengarten, C., B. Ebert, I. Moreno, H. Temple, T. Herter, B. Link, D. Doñas-Cofré, A. Moreno, S. Saéz-Aguayo, F. Blanco, J.C. Mortimer, A. Schultink, W.D. Reiter, P. Dupree, M. Pauly, J.L. Heazlewood, H.V. Scheller, and A. Orellana. (2014). The Golgi localized bifunctional UDP-rhamnose/UDP-galactose transporter family of Arabidopsis. Proc. Natl. Acad. Sci. USA 111: 11563-11568.
Reed, J.A., P.A. Wilkinson, H. Patel, M.A. Simpson, A. Chatonnet, D. Robay, M.A. Patton, A.H. Crosby, and T.T. Warner. (2005). A novel NIPA1 mutation associated with a pure form of autosomal dominant hereditary spastic paraplegia. Neurogenetics 6: 79-84.
Reverchon, S., W. Nasser, and J. Robert-Baudouy. (1994). pecS: a locus controlling pectinase, cellulase and blue pigment production in Erwinia chrysanthemi. Mol. Microbiol. 11: 1127-1139.
Rodionova, I.A., F. Heidari Tajabadi, Z. Zhang, D.A. Rodionov, and M.H. Saier, Jr. (2019). A Riboflavin Transporter in Bdellovibrio exovorous JSS. J. Mol. Microbiol. Biotechnol. 29: 27-34.
Rodrigues, L., C. Villellas, R. Bailo, M. Viveiros, and J.A. Aínsa. (2013). Role of the Mmr efflux pump in drug resistance in Mycobacterium tuberculosis. Antimicrob. Agents Chemother. 57: 751-757.
Rodriguez, P.Q., A. Oddsson, L. Ebarasi, B. He, K. Hultenby, A. Wernerson, C. Betsholtz, K. Tryggvason, and J. Patrakka. (2015). Knockdown of Tmem234 in zebrafish results in proteinuria. Am. J. Physiol. Renal Physiol 309: F955-966.
Rong, C., R. Zhang, Y. Liu, Z. Chang, Z. Liu, Y. Ding, and C. Ding. (2024). Purine permease (PUP) family gene PUP11 positively regulates the rice seed setting rate by influencing seed development. Plant Cell Rep 43: 112.
Rouanet, C. and W. Nasser. (2001). The PecM protein of the phytopathogenic bacterium Erwinia chrysanthemi, membrane topology and possible involvement in the efflux of the blue pigment indigoidine. J. Mol. Microbiol. Biotechnol. 3: 309-318.
Roy, S.K., Y. Chiba, M. Takeuchi, and Y. Jigami. (2000). Characterization of Yeast Yea4p, a uridine diphosphate-N-acetylglucosamine transporter localized in the endoplasmic reticulum and required for chitin synthesis. J. Biol. Chem. 275: 13580-13587.
Sá, J.M., M.M. Yamamoto, C. Fernandez-Becerra, M.F. de Azevedo, J. Papakrivos, B. Naudé, T.E. Wellems, and H.A. Del Portillo. (2006). Expression and function of pvcrt-o, a Plasmodium vivax ortholog of pfcrt, in Plasmodium falciparum and Dictyostelium discoideum. Mol Biochem Parasitol 150: 219-228.
Saleh, M., D.C. Bay, and R.J. Turner. (2018). Few conserved amino acids in the small multidrug resistance transporter EmrE influence drug polyselectivity. Antimicrob. Agents Chemother. [Epub: Ahead of Print]
Santiviago, C.A., J.A. Fuentes, S.M. Bueno, A.N. Trombert, A.A. Hildago, L.T. Socias, P. Youderian, and G.C. Mora. (2002). The Salmonella enterica sv. Typhimurium smvA, yddG,and ompD (porin) genes are required for the efficient efflux of methyl viologen. Mol. Microbiol. 46: 687-698.
Sarkar, S.K., A. Bhattacharyya, and S.M. Mandal. (2015). YnfA , a SMR family efflux pump is abundant in Escherichia coli isolates from urinary infection. Indian J. Med. Microbiol. 33: 139-142.
Schäffers, O.J.M., J.G.J. Hoenderop, R.J.M. Bindels, and J.H.F. de Baaij. (2018). The rise and fall of novel renal magnesium transporters. Am. J. Physiol. Renal Physiol 314: F1027-F1033.
Schmidt, A., N. Baumann, A. Schwarzkopf, W.B. Frommer, and M. Desimone. (2006). Comparative studies on Ureide Permeases in Arabidopsis thaliana and analysis of two alternative splice variants of AtUPS5. Planta 224: 1329-1340.
Schmidt, A., Y.H. Su, R. Kunze, S. Warner, M. Hewitt, R.D. Slocum, U. Ludewig, W.B. Frommer, and M. Desimone. (2004). UPS1 and UPS2 from Arabidopsis mediate high affinity transport of uracil and 5-fluorouracil. J. Biol. Chem. 279: 44817-44824.
Schwaiger, M., M. Lebendiker, H. Yerushalmi, M. Coles, A. Gröger, C. Schwarz, S. Schuldiner, and H. Kessler. (1998). NMR investigation of the multidrug transporter EmrE, an integral membrane protein. Eur J Biochem 254: 610-619.
Schwarz, M., A. Gross, T. Steinkamp, U.-I. Flügge, and R. Wagner. (1994). Ion channel properties of the reconstituted chloroplast triose phosphate/phosphate translocator. J. Biol. Chem. 269: 29481-29489.
Schwarzbaum, P.J., J. Schachter, and L.M. Bredeston. (2022). The broad range di- and trinucleotide exchanger SLC35B1 displays asymmetrical affinities for ATP transport across the ER membrane. J. Biol. Chem. 101537. [Epub: Ahead of Print]
Seino, J., K. Ishii, T. Nakano, N. Ishida, M. Tsujimoto, Y. Hashimoto, and S. Takashima. (2010). Characterization of rice nucleotide sugar transporters capable of transporting UDP-galactose and UDP-glucose. J Biochem 148: 35-46.
Selva, E.M., K. Hong, G.H. Baeg, S.M. Beverley, S.J. Turco, N. Perrimon, and U. Häcker. (2001). Dual role of the fringe connection gene in both heparan sulphate and fringe-dependent signalling events. Nat. Cell Biol. 3: 809-815.
Sesma, J.I., C.R. Esther, Jr, S.M. Kreda, L. Jones, W. O'Neal, S. Nishihara, R.A. Nicholas, and E.R. Lazarowski. (2009). Endoplasmic reticulum/golgi nucleotide sugar transporters contribute to the cellular release of UDP-sugar signaling molecules. J. Biol. Chem. 284: 12572-12583.
Seurig, M., M. Ek, G. von Heijne, and N. Fluman. (2019). Dynamic membrane topology in an unassembled membrane protein. Nat Chem Biol 15: 945-948.
Shi, X., Y. Li, P. Yan, Y. Shi, and J. Lai. (2020). Weighted gene co-expression network analysis to explore the mechanism of heroin addiction in human nucleus accumbens. J. Cell. Biochem. 121: 1870-1879.
Short, B. (2024). SMR transporters meet the challenge of metformin metabolites. J Gen Physiol 156:.
Skurska, E., B. Szulc, K. Kreczko, and M. Olczak. (2024). Mutations in the SLC35C1 gene, contributing to significant differences in fucosylation patterns, may underlie the diverse phenotypic manifestations observed in leukocyte adhesion deficiency type II patients. Int J Biochem. Cell Biol. 173: 106602.
Snyder, N.A., A. Kim, L. Kester, A.N. Gale, C. Studer, D. Hoepfner, S. Roggo, S.B. Helliwell, and K.W. Cunningham. (2019). Auxin-Inducible Depletion of the Essentialome Suggests Inhibition of TORC1 by Auxins and Inhibition of Vrg4 by SDZ 90-215, a Natural Antifungal Cyclopeptide. G3 (Bethesda) 9: 829-840.
Song, Z. (2013). Roles of the nucleotide sugar transporters (SLC35 family) in health and disease. Mol Aspects Med 34: 590-600.
Sosicka, P., D. Maszczak-Seneczko, B. Bazan, Y. Shauchuk, B. Kaczmarek, and M. Olczak. (2017). An insight into the orphan nucleotide sugar transporter SLC35A4. Biochim. Biophys. Acta. [Epub: Ahead of Print]
Spreacker, P.J., N.E. Thomas, W.F. Beeninga, M. Brousseau, C.J. Porter, K.M. Hibbs, and K.A. Henzler-Wildman. (2022). Activating alternative transport modes in a multidrug resistance efflux pump to confer chemical susceptibility. Nat Commun 13: 7655.
Srinivasan, V.B., G. Rajamohan, and W.A. Gebreyes. (2009). Role of AbeS, a novel efflux pump of the SMR family of transporters, in resistance to antimicrobial agents in Acinetobacter baumannii. Antimicrob. Agents Chemother. 53: 5312-5316.
Suda, T., S. Kamiyama, M. Suzuki, N. Kikuchi, K. Nakayama, H. Narimatsu, Y. Jigami, T. Aoki, and S. Nishihara. (2004). Molecular cloning and characterization of a human multisubstrate specific nucleotide-sugar transporter homologous to Drosophila fringe connection. J. Biol. Chem. 279: 26469-26474.
Swapna, G.V.T., N. Dube, M.J. Roth, and G.T. Montelione. (2024). Modeling Alternative Conformational States of Pseudo-Symmetric Solute Carrier Transporters using Methods from Machine Learning. bioRxiv.
Swierkowska, J., J.A. Karolak, T. Gambin, M. Rydzanicz, A. Frajdenberg, M. Mrugacz, M. Podfigurna-Musielak, P. Stankiewicz, J.R. Lupski, and M. Gajecka. (2021). Variants in FLRT3 and SLC35E2B identified using exome sequencing in seven high myopia families from Central Europe. Adv Med Sci 66: 192-198.
Takeshima-Futagami T., Sakaguchi M., Uehara E., Aoki K., Ishida N., Sanai Y., Sugahara Y. and Kawakita M. (2012). Amino acid residues important for CMP-sialic acid recognition by the CMP-sialic acid transporter: analysis of the substrate specificity of UDP-galactose/CMP-sialic acid transporter chimeras. Glycobiology. 22(12):1731-40.
Takita, Y., Y. Ohya, and Y. Anraku. (1995). The CLS2 gene encodes a protein with multiple membrane-spanning domains that is important Ca2+ tolerance in yeast. Mol. Gen. Genet. 246: 269-281.
Tan, L.L., T.Y. Lau, W. Timothy, and D. Prabakaran. (2014). Full-length sequence analysis of chloroquine resistance transporter gene in Plasmodium falciparum isolates from Sabah, Malaysia. ScientificWorldJournal 2014: 935846.
Tanida, I., Y. Takita, A. Hasegawa, Y. Ohya, and Y. Anraku. (1996). Yeast Cls2p/Csg2p localized on the endoplasmic reticulum membrane regulates a non-exchangeable intracellular Ca2+ pool cooperatively with calcineurin. FEBS Lett. 379: 38-42.
Tate, C.G., E.R.S. Kunji, M. Lebendiker, and S. Schuldiner. (2001). The projection structure of EmrE, a proton-linked multidrug transporter from Escherichia coli, at 7 Å resolution. EMBO J. 20: 77-81.
Tate, C.G. and P.J. Henderson. (1993). Membrane topology of the L-rhamnose-H+ transport protein (RhaT) from enterobacteria. J. Biol. Chem. 268: 26850-26857.
Tate, C.G., J.A. Muiry, and P.J. Henderson. (1992). Mapping, cloning, expression, and sequencing of the rhaT gene, which encodes a novel L-rhamnose-H+ transport protein in Salmonella typhimurium and Escherichia coli. J. Biol. Chem. 267: 6923-6932.
Thongchuang, M., P. Pongsawasdi, Y. Chisti, and K. Packdibamrung. (2012). Design of a recombinant Escherichia coli for producing L-phenylalanine from glycerol. World J Microbiol Biotechnol 28: 2937-2943.
Toscanini, M.A., M.B. Favarolo, F.L. Gonzalez Flecha, B. Ebert, C. Rautengarten, and L.M. Bredeston. (2019). Conserved Glu-47 and Lys-50 residues are critical for UDP-N-acetylglucosamine/UMP antiport activity of the mouse Golgi-associated transporter SLC35A3. J. Biol. Chem. [Epub: Ahead of Print]
Tran, C.V. and M.H. Saier, Jr. (2004). The principal chloroquine resistance protein of Plasmodium falciparum is a member of the drug/metabolite transporter superfamily. Microbiology 150: 1-3.
Tsuchiya, H., S. Doki, M. Takemoto, T. Ikuta, T. Higuchi, K. Fukui, Y. Usuda, E. Tabuchi, S. Nagatoishi, K. Tsumoto, T. Nishizawa, K. Ito, N. Dohmae, R. Ishitani, and O. Nureki. (2016). Structural basis for amino acid export by DMT superfamily transporter YddG. Nature 534: 417-420.
Tucker, A.M., H.H. Winkler, L.O. Driskell, and D.O. Wood. (2003). S-Adenosylmethionine transport in Rickettsia prowazekii. J. Bacteriol. 185: 3031-3035.
Ubarretxena-Belandia, I., J.M. Baldwin, S. Schuldiner, and C.G. Tate. (2003). Three-dimensional structure of the bacterial multidrug transporter EmrE shows it is an asymmetric homodimer. EMBO J. 22: 6175-6181.
Uemura, S., A. Kihara, S. Iwaki, J. Inokuchi, and Y. Igarashi. (2007). Regulation of the transport and protein levels of the inositol phosphorylceramide mannosyltransferases Csg1 and Csh1 by the Ca2+-binding protein Csg2. J. Biol. Chem. 282: 8613-8621.
Västermark, &.#.1.9.7.;., M.S. Almén, M.W. Simmen, R. Fredriksson, and H.B. Schiöth. (2011). Functional specialization in nucleotide sugar transporters occurred through differentiation of the gene cluster EamA (DUF6) before the radiation of Viridiplantae. BMC Evol Biol 11: 123.
Verstraeten, N., W.J. Knapen, C.I. Kint, V. Liebens, B. Van den Bergh, L. Dewachter, J.E. Michiels, Q. Fu, C.C. David, A.C. Fierro, K. Marchal, J. Beirlant, W. Versées, J. Hofkens, M. Jansen, M. Fauvart, and J. Michiels. (2015). Obg and Membrane Depolarization Are Part of a Microbial Bet-Hedging Strategy that Leads to Antibiotic Tolerance. Mol. Cell 59: 9-21.
Vía, P., J. Badía, L. Baldomà, N. Obradors, and J. Aguilar. (1996). Transcriptional regulation of the Escherichia coli rhaT gene. Microbiology (Reading) 142(Pt7): 1833-1840.
Vitreschak, A.G., D.A. Rodionov, A.A. Mironov, and M.S. Gelfand. (2002). Regulation of riboflavin biosynthesis and transport genes in bacteria by transcriptional and translational attenuation. Nucleic Acids Res 30: 3141-3151.
Wang, J., L.K. Cheng, J. Wang, Q. Liu, T. Shen, and N. Chen. (2013). Genetic engineering of Escherichia coli to enhance production of L-tryptophan. Appl. Microbiol. Biotechnol. 97: 7587-7596.
Wang, K., S. Zhao, Z. Xie, M. Zhang, H. Zhao, X. Cheng, Y. Zhang, Y. Niu, J. Liu, T.J. Zhang, Y. Zhang, Z. Wu, J. Chu, X. Yang, and N. Wu. (2022). Exome-wide Analysis of De Novo and Rare Genetic Variants in Patients With Brain Arteriovenous Malformation. Neurology 98: e1670-e1678.
Wang, N., Y. Zhou, Z. Zuo, R. Wang, J. Li, T. Han, and B. Yang. (2021). Construction of a competing endogenous RNA network related to the prognosis of cholangiocarcinoma and comprehensive analysis of the immunological correlation. J Gastrointest Oncol 12: 2287-2309.
Wang, Z.A., C.L. Griffith, M.L. Skowyra, N. Salinas, M. Williams, E.J. Maier, S.R. Gish, H. Liu, M.R. Brent, and T.L. Doering. (2014). Cryptococcus neoformans dual GDP-mannose transporters and their role in biology and virulence. Eukaryot. Cell. 13: 832-842.
Wei, Z.B., Y.F. Yuan, F. Jaouen, M.S. Ma, C.J. Hao, Z. Zhang, Q. Chen, Z. Yuan, L. Yu, C. Beurrier, and W. Li. (2016). SLC35D3 increases autophagic activity in midbrain dopaminergic neurons by enhancing BECN1-ATG14-PIK3C3 complex formation. Autophagy 12: 1168-1179.
Wellems, T.E. (2002). Plasmodium chloroquine resistance and the search for a replacement antimalarial drug. Science 298: 124-126.
Wiktor, M., W. Wiertelak, D. Maszczak-Seneczko, P.J. Balwierz, B. Szulc, and M. Olczak. (2021). Identification of novel potential interaction partners of UDP-galactose (SLC35A2), UDP-N-acetylglucosamine (SLC35A3) and an orphan (SLC35A4) nucleotide sugar transporters. J Proteomics 249: 104321.
Williams, L.E. and A.J. Miller. (2001). Transporters responsible for the uptake and partitioning of nitrogenous solutes. Annu. Rev. Plant Physiol. Plant Mol. Biol. 52: 659-688.
Wiser, M.F. (2024). The Digestive Vacuole of the Malaria Parasite: A Specialized Lysosome. Pathogens 13:.
Woodall, N.B., S. Hadley, Y. Yin, and J.U. Bowie. (2017). Complete topology inversion can be part of normal membrane protein biogenesis. Protein. Sci. [Epub: Ahead of Print]
Woodall, N.B., Y. Yin, and J.U. Bowie. (2015). Dual-topology insertion of a dual-topology membrane protein. Nat Commun 6: 8099.
Wunderlich, J. (2022). Updated List of Transport Proteins in. Front Cell Infect Microbiol 12: 926541.
Xie, M., F. Wang, B. Chen, Z. Wu, C. Chen, and J. Xu. (2023). Systematic pan-cancer analysis identifies SLC35C1 as an immunological and prognostic biomarker. Sci Rep 13: 5331.
Xu, D., N.C.H. Sanden, L.L. Hansen, Z.M. Belew, S.R. Madsen, L. Meyer, M.E. Jørgensen, P. Hunziker, D. Veres, C. Crocoll, A. Schulz, H.H. Nour-Eldin, and B.A. Halkier. (2023). Export of defensive glucosinolates is key for their accumulation in seeds. Nature. [Epub: Ahead of Print]
Yamada, Y., J. Sakuma, I. Takeuchi, Y. Yasukochi, K. Kato, M. Oguri, T. Fujimaki, H. Horibe, M. Muramatsu, M. Sawabe, Y. Fujiwara, Y. Taniguchi, S. Obuchi, H. Kawai, S. Shinkai, S. Mori, T. Arai, and M. Tanaka. (2017). Identification of TNFSF13, SPATC1L, SLC22A25 and SALL4 as novel susceptibility loci for atrial fibrillation by an exome‑wide association study. Mol Med Rep 16: 5823-5832.
Yamamoto, K., G. Nonaka, T. Ozawa, K. Takumi, and A. Ishihama. (2015). Induction of the Escherichia coli yijE gene expression by cystine. Biosci. Biotechnol. Biochem. 79: 218-222.
Yan, A., Z. Guan, and C.R. Raetz. (2007). An undecaprenyl phosphate-aminoarabinose flippase required for polymyxin resistance in Escherichia coli. J. Biol. Chem. 282: 36077-36089.
Yan, Q., E. Forno, A. Cardenas, C. Qi, Y.Y. Han, E. Acosta-Pérez, S. Kim, R. Zhang, N. Boutaoui, G. Canino, J.M. Vonk, C.J. Xu, W. Chen, E. Oken, D.R. Gold, G.H. Koppelman, and J.C. Celedón. (2020). Exposure to violence, chronic stress, nasal DNA methylation, and atopic asthma in children. medRxiv.
Yaseen, N.R., C.L.K. Barnes, L. Sun, A. Takeda, and J.P. Rice. (2023). Genetics of vegetarianism: A genome-wide association study. PLoS One 18: e0291305.
Yerushalmi, H. and S. Schuldiner. (2000). A model for coupling of H+ and substrate fluxes based on "time-sharing" of a common binding site. Amer. Chem. Soc. 39: 14711-14719.
Zakataeva, N.P., E.A. Kutukova, S.V. Gronskiĭ, P.V. Troshin, V.A. Livshits, and V.V. Aleshin. (2006). [Export of metabolites by the proteins of the DMT and RhtB families and its possible role in intercellular communication]. Mikrobiologiia 75: 509-520.
Zang, X.L., W.Q. Han, F.P. Yang, K.D. Ji, J.G. Wang, P.J. Gao, G. He, and S.N. Wu. (2016). Association of a SNP in SLC35F3 Gene with the Risk of Hypertension in a Chinese Han Population. Front Genet 7: 108.
Zhang, K., M.J. Huentelman, F. Rao, E.I. Sun, J.J. Corneveaux, A.J. Schork, Z. Wei, J. Waalen, J.P. Miramontes-Gonzalez, C.M. Hightower, A.X. Maihofer, M. Mahata, T. Pastinen, G.B. Ehret, , N.J. Schork, E. Eskin, C.M. Nievergelt, M.H. Saier, Jr, and D.T. O''Connor. (2014). Genetic implication of a novel thiamine transporter in human hypertension. J Am Coll Cardiol 63: 1542-1555.
Zhang, P., R. Haryadi, K.F. Chan, G. Teo, J. Goh, N.A. Pereira, H. Feng, and Z. Song. (2012). Identification of functional elements of the GDP-fucose transporter SLC35C1 using a novel Chinese hamster ovary mutant. Glycobiology 22: 897-911.
Zhang, S., Q. Li, H. Yuan, L. Ren, X. Liang, S. Li, S. Lv, and H. Jiang. (2022). Solute Carrier Family 35 Member F2 Regulates Cisplatin Resistance and Promotes Malignant Progression of Pancreatic Cancer by Regulating RNA Binding Motif Protein 14. J Oncol 2022: 5091154.
Zhang, Z., C. Ma, O. Pornillos, X. Xiu, G. Chang, and M.H. Saier, Jr. (2007). Functional characterization of the heterooligomeric EbrAB multidrug efflux transporter of Bacillus subtilis. Biochemistry 46: 5218-5225.
Zhou, H., Q. Shen, J. Fu, F. Jiang, L. Wang, and Y. Wang. (2020). Analysis of lncRNA UCA1-related downstream pathways and molecules of cisplatin resistance in lung adenocarcinoma. J Clin Lab Anal 34: e23312.
Properties of the SMR family proteins have been reviewed (OE Burata et al., 2022; PMID 36100040).